Interferon signaling from dermatomyositis skin analysis
Investigating genetic drivers of dermatomyositis pathogenesis using meta-analysis. Jihad Aljabban, et al. Heliyon. 2020 Sep;6(9):e04866. PMC7522761, F1

Interferon signaling from dermatomyositis skin analysis. Canonical pathway identified and illustrated by Ingenuity Pathway Analysis. Genes highlighted in red are upregulated from the DM skin meta-analysis, hue indicates magnitude of upregulation.

Possible Homo sapiens genes, matched automatically to the figure's text: IFNG, LSS, TYK2, STAT2, PIAS1, BAX, IRF9, IRF1, IFIT1, PSMB8
